TICAM1: pathway-derived functional interactions
Reactome functional interaction network. Organism: Homo sapiens.

TICAM1 acts on [activation, same complex, shared input] CHUK, IKBKB, IKBKG.
TICAM1 acts on and is acted on by [catalysis, shared input] RPS27A, UBA52, UBB, UBC.
TICAM1 inhibits (-) [inhibition, same complex, same reaction, shared input] RIPK1.
TICAM1 inhibits (-) [inhibition, same complex, shared input] CASP8, FADD, TRAF3, TRAF6.
TICAM1 is acted on by [catalysis] BIRC2, BIRC3, UBE2D1, UBE2D2, UBE2D3.
TICAM1 is functionally linked, without direction, to [same complex, same reaction, shared input] OPTN, SARM1.
TICAM1 is functionally linked, without direction, to [same complex, shared input] CD14, IKBKE, IRF3, IRF7, LY96, MAP3K7, TAB1, TAB2, TAB3, TANK, TBK1, TICAM2, TLR3, TLR4.
TICAM1 is functionally linked, without direction, to [same reaction] ZBP1.
TICAM1 is inhibited by (-) [inhibition, same complex, same reaction, shared input] RIPK3.
TICAM1 is inhibited by (-) [inhibition] PTPN11.